Organism: Homo sapiens

Ligands in cell-cell communication lists:
1. IL13 (Interleukin-13): listed by CellChatDB (via LIANA), Cellinker (via LIANA), LIANA consensus, OmniPath ligrecextra; PMID 11003391, 11709756, 12704343
2. IL4 (Interleukin-4): listed by CellChatDB (via LIANA), Cellinker (via LIANA), LIANA consensus, OmniPath ligrecextra; PMID 11786020, 7918378, 9130652

Receptor: IL13RA2+IL4R